Relations of Homo sapiens PPP1R26P1 in Comparative Toxicogenomics Database, through Pathway Commons

PPP1R26P1 is affected by aristolochic acid A [PMID 33212167].